MNXR195969: reaction in the MetaNetX namespace

Reaction: 4-(1-methylpyrrolidin-2-yl)-3-oxobutanoate = hygrine
Not balanced or not checked.
Compounds:
- 4-(1-methylpyrrolidin-2-yl)-3-oxobutanoate (MNXM10153; chebi:234325), C9H15NO3, charge 0, SMILES C[NH+]1CCCC1CC(=O)CC(=O)[O-]
- hygrine (MNXM737553; chebi:46750), C8H15NO, charge 0, SMILES CC(=O)C[C@H]1CCCN1C

The same reaction in each source database:
- KEGG R06732: 4-(1-Methyl-2-pyrrolidinyl)-3-oxobutanoate <=> Hygrine
